Organism: Escherichia coli K-12 MG1655
Source: RegulonDB 14.5
Location: 29651-34038, forward strand
Promoter sequences: the transcription start is the capital letter

Genes in order:
1. carA (b0032): carbamoyl-phosphate synthetase small subunit
2. carB (b0033): carbamoyl-phosphate synthetase large subunit

Transcription units:
- carB, from promoter carBp, start -42 from carB, sequence agccagccctggtccacacgacgccgcgccgttgttcgaccactttatcgagttaattgaGcagtaccgtaaaaccgctaa. Unrated evidence.
- carA, carB, from promoter carAp2 (sigma70), start -32 from carA, sequence gaaattcgtcggtaagcagatttgcattgatttacgtcatcattgtgaattaatatgcaaAtaaagtgagtgaatattctc; activated by CpxR-phosphorylated; repressed by ArgR-L-arginine; ends at a mapped terminator. Confirmed evidence, PMID 17919280, 6162837, 6451616, 14741201, 24891446.
- carA, carB, from promoter carAp1 (sigma70), start -100 from carA, sequence taatataaaaaatcccgccattaagttgacttttagcgcccatatctccagaatgccgccGtttgccagaaattcgtcggt; activated by IHF, RutR, Fis; repressed by PepA, PurR-hypoxanthine, IHF; ends at a mapped terminator. Confirmed evidence, PMID 17919280, 6451616, 6162837, 14741201, 32211022, 24891446.

Operon: carAB
